MNXR105898: Y+LAT2 Utilized transport

Reaction: L-lysine (MNXM1364268) [side 1] + Na(+) (MNXM27) [side 2] + L-isoleucine (MNXM728337) [side 2] = L-lysine (MNXM1364268) [side 2] + Na(+) (MNXM27) [side 1] + L-isoleucine (MNXM728337) [side 1]
Mass and charge balanced. Transport between compartments.
Compounds:
- L-lysine (MNXM1364268; chebi:32551), C6H15N2O2, charge 1, SMILES [NH3+]CCCC[C@H]([NH3+])C(=O)[O-]
- Na(+) (MNXM27; chebi:29101), Na, charge 1, SMILES [Na+]
- L-isoleucine (MNXM728337; chebi:58045), C6H13NO2, charge 0, SMILES CC[C@H](C)[C@H]([NH3+])C(=O)[O-]

The same reaction in each source database:
- BiGG r1987 (Y+LAT2 Utilized transport): L-Isoleucine [cytosol] + Sodium [cytosol] + L-Lysine [extracellular] = L-Lysine [cytosol] + L-Isoleucine [extracellular] + Sodium [extracellular]
- VMH r1987: Sodium [extracellular] + L-lysine [cytosol] + L-isoleucine [extracellular] => Sodium [cytosol] + L-lysine [extracellular] + L-isoleucine [cytosol]
